fumitremorgin biosynthesis (BRENDA pathway; reactions matched in BKMS-react)

- tryprostatin B synthase (EC 2.5.1.106): dimethylallyl diphosphate + brevianamide F = diphosphate + tryprostatin B
   note: natural substrates
   ids: MetaCyc RXN-14418; BRENDA BR50540
- verruculogen prenyltransferase (EC 2.5.1.107): dimethylallyl diphosphate + verruculogen = diphosphate + fumitremorgin A
   note: natural substrates
   ids: MetaCyc RXN-14421; BRENDA BR50541
- 12alpha,13alpha-dihydroxyfumitremorgin C prenyltransferase (EC 2.5.1.110): dimethylallyl diphosphate + 12alpha,13alpha-dihydroxyfumitremorgin C = diphosphate + fumitremorgin B
   note: natural substrates
   ids: MetaCyc RXN-14420; BRENDA BR50670
- 6-hydroxytryprostatin B O-methyltransferase (EC 2.1.1.293): S-adenosyl-L-methionine + 6-hydroxytryprostatin B = S-adenosyl-L-homocysteine + tryprostatin A
   note: natural substrates
   ids: MetaCyc RXN-14927; BRENDA BR50795
- tryprostatin B 6-hydroxylase (EC 1.14.14.118): tryprostatin B + [reduced NADPH-hemoprotein reductase] + O2 = 6-hydroxytryprostatin B + [oxidized NADPH-hemoprotein reductase] + H2O
   note: natural substrates, generic, protein
   ids: BRENDA BR50525
- fumitremorgin C monooxygenase (EC 1.14.14.119): fumitremorgin C + 2 [reduced NADPH-hemoprotein reductase] + 2 O2 = 12alpha,13alpha-dihydroxyfumitremorgin C + 2 [oxidized NADPH-hemoprotein reductase] + 2 H2O
   note: natural substrates, generic, protein
   ids: BRENDA BR50576
- fumitremorgin C synthase (EC 1.14.19.71): tryprostatin A + [reduced NADPH-hemoprotein reductase] + O2 = fumitremorgin C + [oxidized NADPH-hemoprotein reductase] + 2 H2O
   note: natural substrates, generic, protein
   ids: BRENDA BR50590
- verruculogen synthase (EC 1.14.11.38): fumitremorgin B + 2-oxoglutarate + 2 O2 + reduced acceptor = verruculogen + succinate + CO2 + H2O + acceptor
   note: natural substrates, generic
   ids: BRENDA BR50568,BS421968
Gene names in square brackets are Swiss-Prot proteins with that EC number.